Candidate Homo sapiens genes, from OCR of the figure and alias matching: NGF, BAX, JUN

Caption: Multiple signaling pathways regulate the cell death pathway in sympathetic neurons. This schematic diagram depicts three points at which NGF can inhibit further progression of the cell death pathway. PI-3-K activity is required for NGF-dependent inhibition of c-Jun phosphorylation but is not required for inhibition of Bax translocation to the mitochondria or release of cytochromec from the mitochondria. MEK/MAPK does not account for any of these NGF-dependent events, and the signaling pathways required for these two events remain unknown.
Paper: Phosphatidylinositol 3-Kinase Is Required for the Trophic, But Not the Survival-Promoting, Actions of NGF on Sympathetic Neurons. Brian A. Tsui-Pierchala, et al. J Neurosci. 2000 Oct 1;20(19):7228-7237. PMC6772763, F8
Pathway figure: Multiple signaling pathways regulate the cell death pathway in sympathetic neurons
